Data on one enzyme class from the literature (BRENDA)
Reaction: geranyl diphosphate = (+)-car-3-ene + diphosphate

Natural substrates and products:
- geranyl diphosphate -> (+)-car-3-ene + diphosphate; Lavandula x intermedia [Adal 2017]

Substrates and products:
- no oxygenated or phosphorylated monoterpenes are found in detectable amounts; Picea abies [Fäldt 2003]
- poor substrate: neryl diphosphate. No substrates: farnesyl diphosphate, geranylgeranyl diphosphate; Picea sitchensis [Hall 2011]
- the recombinant Li3CARS converted geranyl diphosphate (GPP) into 3-carene as the major product, Li3CARS also accepts neryl diphosphate (NPP) as a substrate to produce multiple products including a small amount of 3-carene. The catalytic efficiency of Li3CARS to produce 3-carene is about 13fold higher for GPP than NPP. Ligand identification by GC-MS analysis; Lavandula x intermedia [Adal 2017]
- (3R)-linalyl diphosphate -> ? + diphosphate (product: the velocity of the reaction with the (3S)-linalyl enantiomer is 25fold greater than the velocity with the (3R)-enantiomer and twice that of the natural substrate, geranyl diphosphate. Cyclization of the linalyl intermediate is faster than the coupled isomerization and cyclization of the geranyl substrate); Pinus contorta [Savage 1993]
- (3R)-linalyl diphosphate -> myrcene + diphosphate; Pinus contorta [Savage 1994]
- (3S)-linalyl diphosphate -> (+)-car-3-ene + diphosphate (product: more than 99.9% optically pure); Pinus contorta [Savage 1994]
- (3S)-linalyl diphosphate -> ? + diphosphate (product: the velocity of the reaction with the (3S)-linalyl enantiomer is 25fold greater than the velocity with the (3R)-enantiomer and twice that of the natural substrate, geranyl diphosphate. Cyclization of the linalyl intermediate is faster than the coupled isomerization and cyclization of the geranyl substrate); Pinus contorta [Savage 1993]
- geranyl diphosphate -> (+)-car-3-ene + diphosphate (geranyl diphosphate is converted mainly to 3-carene); Lavandula x intermedia [Adal 2017]
- geranyl diphosphate -> (+)-car-3-ene + diphosphate (product: 73% (+)-3-carene, 13% (-)-limonene, 6% myrcene, 4% 4-carene and 1% beta-phellandrene); Salvia stenophylla [Hoelscher 2003]
- geranyl diphosphate -> (+)-car-3-ene + diphosphate (product: 78% (+)-car-3-ene plus 11% terpinolene plus minor products. No detection of (-)-car-3-ene); Picea abies [Fäldt 2003]
- geranyl diphosphate -> (+)-car-3-ene + diphosphate (product: major product, plus some terpinolene); Picea sitchensis [Hall 2011]
- geranyl diphosphate -> (+)-car-3-ene + diphosphate (product: wild-type produces 46.2% (+)-car-3-ene, 8.8% (-)-sabinene, 29.7% terpinolene); Picea sitchensis [Roach 2014]
- geranyl diphosphate -> (+)-car-3-ene + diphosphate (product: wild-type produces 49% (+)-car-3-ene, 8.7% (-)-sabinene, 24.7% terpinolene); Picea sitchensis [Roach 2014]
- geranyl diphosphate -> (+)-car-3-ene + diphosphate (product: wild-type produces 67.5% (+)-car-3-ene, 6.9% (-)-sabinene, 15.4% terpinolene); Picea sitchensis [Roach 2014]
- geranyl diphosphate -> (+)-car-3-ene + diphosphate (reaction proceeds via an enzyme-bound (3S)-linalyl diphosphate intermediate; product: more than 99.9% optically pure); Pinus contorta [Savage 1994]
- geranyl diphosphate -> (+)-car-3-ene + diphosphate (the H located at C1 in the geranyl substrate resides at C5 of product (+)-car-3-ene. The 5-proR hydrogen is eliminated during cyclopropyl ring closure. Cyclopropyl ring formation occurs via a (4S)-alpha-terpinyl cation derived from the anti-endo-cyclization of a (3S)-linalyl diphosphate intermediate); Pinus contorta [Savage 1993]
- neryl diphosphate -> limonene + diphosphate (low activity, neryl diphosphate is transformed into limonene (33%), alpha-terpinolene (29%) and alpha-thujene (20%) as main products, and minor amounts of a few other monoterpenes including 3-carene (8.5%)); Lavandula x intermedia [Adal 2017]

Metals and ions:
- Mg2+ (required); Lavandula x intermedia [Adal 2017]

Activators (+):
- methyl jasmonate (protein is detected at significantly higher levels in susceptible trees compared to resistant trees at day 7 after methyl jasmonate treatment); Picea sitchensis [Hall 2011]

Inhibitors (-):
- N-ethylmaleimide; Pinus contorta [Savage 1994]
- Phenylglyoxal (inactivation); Pinus contorta [Savage 1994]

IC50:
- 0.05 mM for N-ethylmaleimide (pH 6.5, 31°C); Pinus contorta [Savage 1994]

KM:
- Michaelis-Menten kinetics; Lavandula x intermedia [Adal 2017]
- isoform 3car3 has an extremely low activity; Picea sitchensis [Hall 2011]
- 0.0015 mM for (3S)-linalyl diphosphate (pH 6.5, 31°C); Pinus contorta [Savage 1994]
- 0.0017 mM for (3R)-linalyl diphosphate (pH 6.5, 31°C); Pinus contorta [Savage 1994]
- 0.0028 mM for (3S)-linalyl diphosphate (pH 7.8, 32°C); Pinus contorta [Savage 1993]
- 0.00369 mM for geranyl diphosphate (recombinant His-tagged enzyme, pH 7.2, temperature not specified in the publication); Lavandula x intermedia [Adal 2017]
- 0.0037 mM for geranyl diphosphate (pH 7.8, 32°C); Pinus contorta [Savage 1993]
- 0.0047 mM for (3R)-linalyl diphosphate (pH 7.8, 32°C); Pinus contorta [Savage 1993]
- 0.0048 mM for geranyl diphosphate (pH 6.5, 31°C); Pinus contorta [Savage 1994]
- 0.00688 mM for geranyl diphosphate (pH 7.4, 30°C, proteins from both susceptible and resistant plants have similar kinetic parameters); Picea sitchensis [Hall 2011]
- 0.0143 mM for neryl diphosphate (recombinant His-tagged enzyme, pH 7.2, temperature not specified in the publication); Lavandula x intermedia [Adal 2017]
- 0.0153 mM for geranyl diphosphate (mutant L596F, 30°C, pH not specified in the publication); Picea sitchensis [Roach 2014]
- 0.0158 mM for geranyl diphosphate (wild-type, 30°C, pH not specified in the publication); Picea sitchensis [Roach 2014]

kcat:
- 0.098 s-1 for geranyl diphosphate (wild-type, 30°C, pH not specified in the publication); Picea sitchensis [Roach 2014]
- 0.636 s-1 for neryl diphosphate (recombinant His-tagged enzyme, pH 7.2, temperature not specified in the publication); Lavandula x intermedia [Adal 2017]
- 0.643 s-1 for geranyl diphosphate (mutant L596F, 30°C, pH not specified in the publication); Picea sitchensis [Roach 2014]
- 2.07 s-1 for geranyl diphosphate (recombinant His-tagged enzyme, pH 7.2, temperature not specified in the publication); Lavandula x intermedia [Adal 2017]
- 2.21 s-1 for geranyl diphosphate (pH 7.4, 30°C, proteins from both susceptible and resistant plants have similar kinetic parameters); Picea sitchensis [Hall 2011]

kcat/KM:
- 0.0062 mM-1 s-1 for geranyl diphosphate (wild-type, 30°C, pH not specified in the publication); Picea sitchensis [Roach 2014]
- 0.042 mM-1 s-1 for geranyl diphosphate (mutant L596F, 30°C, pH not specified in the publication); Picea sitchensis [Roach 2014]
- 44.5 mM-1 s-1 for neryl diphosphate (recombinant His-tagged enzyme, pH 7.2, temperature not specified in the publication); Lavandula x intermedia [Adal 2017]
- 561 mM-1 s-1 for geranyl diphosphate (recombinant His-tagged enzyme, pH 7.2, temperature not specified in the publication); Lavandula x intermedia [Adal 2017]

Function:
- homology-based molecular modeling of Li3CARS using the crystal structure of Salvia officinalis bornyl pyrophosphate synthase (SoBPPS) (PDB ID 1N1Z), containing the substrate analogue diphosphate (POP), as template; Lavandula x intermedia [Adal 2017]
- evolution (evolutionary inference from Lavandula TPS genes, Li3CARS is highly homologous to the Lavandula angustifolia limonene synthase (LaLIMS), and is clustered with this gene under angiosperm mTPSs (TPS-b) subfamily); Lavandula x intermedia [Adal 2017]
- metabolism (biosynthesis of monoterpenes catalyzed by recombinant Li3CARS from geranyl diphosphate (GPP, derived from plastidial 2-C-methyl-D-erythritol-4-phosphate pathway) and neryl diphosphate (NPP)); Lavandula x intermedia [Adal 2017]
- physiological function ((+)-3-carene is associated with resistance of Sitka spruce to white pine weevil, Pissodes strobi. Variation of the (+)-3-carene phenotype is controlled by copy number variation of TPS-3car genes, variation of gene and protein expression, and variation in catalytic efficiencies); Picea sitchensis [Hall 2011]
- physiological function (lavenders produce essential oils consisting mainly of monoterpenes, including the potent antimicrobial and insecticidal monoterpene 3-carene. Gene Li3CARS encodes a leaf-specific, methyl jasmonate (MeJA)-responsive monoterpene synthase from Lavandula x intermedia. The transcriptional activity of Li3CARS correlates with 3-carene production. enzyme Li3CARS may play a defensive role in lavenders); Lavandula x intermedia [Adal 2017]

Expression:
- up-regulated (enzyme 3-carene synthase from Lavandula intermedia hybrid is methyl jasmonate (MeJA) responsive, the 3CARS expression is upregulated 1.18 to 3.8fold with MeJA 8-72 h post-treatment); Lavandula x intermedia [Adal 2017]
- up-regulated (transcript levels are increased following methyl jasmonate treatment, with transcripts detected at significantly higher abundance in resistant trees compared to susceptible trees); Picea sitchensis [Hall 2011]
- up-regulated (treatment with methyl jasmonate induces transient transcript accumulation in stem tissues); Picea abies [Fäldt 2003]

Localisation:
- chloroplast; Picea sitchensis [Roach 2014]

Source tissue:
- Li3CARS transcripts are highly abundant in leaves (16fold) as compared to flower tissues; Lavandula x intermedia [Adal 2017]
- flower; Lavandula x intermedia [Adal 2017]
- leaf; Lavandula x intermedia [Adal 2017]
- stem; Picea sitchensis [Hall 2011]
- trichome (peltate glandular trichome); Salvia stenophylla [Hoelscher 2003]

Post-translational modification:
- proteolytic modification (sequence contains a N-terminal transit peptide); Salvia stenophylla [Hoelscher 2003]

Variants:
- construction of a series of domain swaps and site-directed substitutions between (-)-sabinene synthase and (+)-3-carene synthase isoforms to explore which regions and specific amino acids of these enzymes affect the differences of their product profiles. The amino acid in position 596 is critical for product profiles dominated by (+)-3-carene in (+)-3-carene synthase isoforms. A leucine in this position promotes formation of (+)-3-carene, whereas phenylalanine promotes (-)-sabinene; Picea sitchensis [Roach 2014]
- G595A/L596F/F599L (shift in product profile, mutant produces 1.8% (+)-car-3-ene, 23.3% (-)-sabinene, 55.2% terpinolene); Picea sitchensis [Roach 2014]
- G595A/L596F/F599L (shift in product profile, mutant produces 4.7% (+)-car-3-ene, 47.4% (-)-sabinene, 35.2% terpinolene); Picea sitchensis [Roach 2014]
- G595A/L596F/F599L (shift in product profile, mutant produces 5.4% (+)-car-3-ene, 29.0% (-)-sabinene, 26.4% terpinolene); Picea sitchensis [Roach 2014]
- L596F (shift in product profile, mutant produces 12.3% (+)-car-3-ene, 37.4% (-)-sabinene, 35.4% terpinolene); Picea sitchensis [Roach 2014]
- L596F (shift in product profile, mutant produces 5% (+)-car-3-ene, 20.9% (-)-sabinene, 53.5% terpinolene); Picea sitchensis [Roach 2014]
- L596F (shift in product profile, mutant produces 9.2% (+)-car-3-ene, 20.2% (-)-sabinene, 32.2% terpinolene); Picea sitchensis [Roach 2014]

Subunits:
- x * 64900, about, sequence calculation from enzyme sequence excluding transit peptides, x * 69600, about, full-length enzyme, sequence calculation; Lavandula x intermedia [Adal 2017]
- x * 69700, calculated for preprotein; Salvia stenophylla [Hoelscher 2003]
- x * 71912, calculated; Picea abies [Fäldt 2003]

Molecular weight:
- 69700 Da (x * 69700, calculated for preprotein); Salvia stenophylla [Hoelscher 2003]
- 71912 Da (x * 71912, calculated); Picea abies [Fäldt 2003]

pH optimum:
- 7.2 (recombinant enzyme); Lavandula x intermedia [Adal 2017]
- 7.8; Pinus contorta [Savage 1994]

pH range:
- 5.5-8 (activity range, and below, profile overview); Lavandula x intermedia [Adal 2017]

pI:
- 5.08 (sequence calculation); Lavandula x intermedia [Adal 2017]
- 5.3 (calculated); Salvia stenophylla [Hoelscher 2003]
- 6.2 (calculated); Picea abies [Fäldt 2003]

Cloning:
- expression in Escherichia coli; Salvia stenophylla, Picea abies [Hoelscher 2003, Fäldt 2003]
- gene Li3CARS, DNA and amino acid sequence determination and analysis, sequence comparisons, recombinant expression of His-tagged enzyme in Escherichia coli; Lavandula x intermedia [Adal 2017]

Purification:
- recombinant His-tagged enzyme from Escherichia coli by nickel affinity chromatography; Lavandula x intermedia [Adal 2017]

Application:
- analysis (PCR-based approach to identify BAC clones for two target genes, 3-carene synthase and a cytochrome P450 from a non-arrayed genomic BAC library. Shotgun genomic fragments isolated from the BAC clones were sequenced to a depth of 15.6- and 16.0fold coverage, respectively. Assembly and manual curation yielded sequence scaffolds of 172 kbp long for 3CAR. Inspection of the genomic sequences reveals the intron-exon structures, the putative promoterregions and putative cis-regulatory elements. Sequences related to transposable elements, high complexity repeats and simple repeats are prevalent and comprise approximately 40% of the sequenced genomic DNA); Picea glauca [Hamberger 2009]

Enzyme: EC 4.2.3.107: (+)-car-3-ene synthase.
Class: Lyases > Carbon-oxygen lyases > Acting on phosphates
Synonyms: (+)-3-carene synthase, 3-carene cyclase, 3-carene synthase, 3CAR, JF67, TPS-3car1, TPS-3car2, TPS-3car3
KEGG pathways: Biosynthesis of secondary metabolites
MetaCyc pathways: 3-carene biosynthesis; oleoresin monoterpene volatiles biosynthesis; trichome monoterpenes biosynthesis
Protein:
- Pinus contorta, Picea glauca [Savage 1993, Savage 1994, Hamberger 2009]
- A0A1V0D8Y5 (cv. Grosso); Lavandula x intermedia [Adal 2017]
- JF67 (Q84SM8); Picea abies [Fäldt 2003]
- Q8L5J7; Salvia stenophylla [Hoelscher 2003]
- TPS-3car1 (F1CKI6), TPS-3car2 (F1CKI8), TPS-3car3 (F1CKI9) (TPS-3car1 (F1CKI6): isoform TPS-3car1, expressed both in trees susceptible and resistant to white pine weevil; TPS-3car2 (F1CKI8): isoform TPS-3car2, only expressed in trees resistant to white pine weevil; TPS-3car3 (F1CKI9): isoform TPS-3car3, only expressed in trees susceptilble to white pine weevil); Picea sitchensis [Hall 2011]
- TPS-3car1 (F1CKI6), TPS-3car2 (F1CKI8), TPS-3car3 (F1CKI9) (TPS-3car1 (F1CKI6): isoform TPS-3car1; TPS-3car2 (F1CKI8): isoform TPS-3car2; TPS-3car3 (F1CKI9): isoform TPS-3car3); Picea sitchensis [Roach 2014]
Names used:
- (+)-3-carene synthase; Pinus contorta, Picea sitchensis [Savage 1993, Roach 2014]
- 3-carene synthase; Picea glauca, Lavandula x intermedia [Hamberger 2009, Adal 2017]
- 3CAR; Picea glauca [Hamberger 2009]
- 3CARS; Lavandula x intermedia [Adal 2017]
- JF67; Picea abies [Fäldt 2003]
- Li3CARS; Lavandula x intermedia [Adal 2017]
- TPS-3car1; Picea sitchensis [Hall 2011, Roach 2014]
- TPS-3car2; Picea sitchensis [Hall 2011, Roach 2014]
- TPS-3car3; Picea sitchensis [Hall 2011, Roach 2014]

References:
[Savage 1993] Savage, T.J.; Croteau, R. Biosynthesis of monoterpenes: regio- and stereochemistry of (+)-3-carene biosynthesis (1993), Arch. Biochem. Biophys., 305, 581-587.
[Hoelscher 2003] Hoelscher, D.J.; Williams, D.C.; Wildung, M.R.; Croteau, R. A cDNA clone for 3-carene synthase from Salvia stenophylla (2003), Phytochemistry, 62, 1081-1086.
[Hall 2011] Hall, D.E.; Robert, J.A.; Keeling, C.I.; Domanski, D.; Quesada, A.L.; Jancsik, S.; Kuzyk, M.A.; Hamberger, B.; Borchers, C.H.; Bohlmann, J. An integrated genomic, proteomic and biochemical analysis of (+)-3-carene biosynthesis in Sitka spruce (Picea sitchensis) genotypes that are resistant or susceptible to white pine weevil (2011), Plant J., 65, 936-948.
[Fäldt 2003] Fäldt, J.; Martin, D.; Miller, B.; Rawat, S.; Bohlmann, J. Traumatic resin defense in Norway spruce (Picea abies): methyl jasmonate-induced terpene synthase gene expression, and cDNA cloning and functional characterization of (+)-3-carene synthase (2003), Plant Mol. Biol., 51, 119-133.
[Savage 1994] Savage, T.J.; Ichii, H.; Hume, S.D.; Little, D.B.; Croteau, R. Monoterpene synthases from Gymnosperms and Angiosperms: stereospecificity and inactivation by cysteinyl- and arginyl-directed modifying reagents (1994), Arch. Biochem. Biophys., 269, 4012-4020.
[Hamberger 2009] Hamberger, B.; Hall, D.; Yuen, M.; Oddy, C.; Hamberger, B.; Keeling, C.; Ritland, C.; Ritland, K.; Bohlmann, J. Targeted isolation, sequence assembly and characterization of two white spruce (Picea glauca) BAC clones for terpenoid synthase and cytochrome P450 genes involved in conifer defence reveal insights into a conifer genome (2009), BMC Plant Biol., 9, 106.
[Roach 2014] Roach, C.R.; Hall, D.E.; Zerbe, P.; Bohlmann, J. Plasticity and evolution of (+)-3-carene synthase and (-)-sabinene synthase functions of a Sitka spruce monoterpene synthase gene family associated with weevil resistance (2014), J. Biol. Chem., 289, 23859-23869.
[Adal 2017] Adal, A.M.; Sarker, L.S.; Lemke, A.D.; Mahmoud, S.S. Isolation and functional characterization of a methyl jasmonate-responsive 3-carene synthase from Lavandula x intermedia (2017), Plant Mol. Biol., 93, 641-657 .